RHEA:44776: demethylmenaquinone methyltransferase

Enzyme classification: EC 2.1.1.163, demethylmenaquinone methyltransferase
Equation: 2-demethylmenaquinol-6 + S-adenosyl-L-methionine = menaquinol-6 + S-adenosyl-L-homocysteine + H(+)
Left side:
- 2-demethylmenaquinol-6: CHEBI:84539; formula C40H56O2, charge 0; SMILES CC(C)=CCC/C(C)=C/CC/C(C)=C/CC/C(C)=C/CC/C(C)=C/CC/C(C)=C/Cc1cc(O)c2ccccc2c1O
- S-adenosyl-L-methionine [S-adenosyl-L-methionine zwitterion]: CHEBI:59789; formula C15H23N6O5S, charge 1; SMILES C[S+](CC[C@H]([NH3+])C(=O)[O-])C[C@H]1O[C@@H](n2cnc3c(N)ncnc32)[C@H](O)[C@@H]1O
Right side:
- menaquinol-6: CHEBI:84536; formula C41H58O2, charge 0; SMILES CC(C)=CCC/C(C)=C/CC/C(C)=C/CC/C(C)=C/CC/C(C)=C/CC/C(C)=C/Cc1c(C)c(O)c2ccccc2c1O
- S-adenosyl-L-homocysteine [S-adenosyl-L-homocysteine zwitterion]: CHEBI:57856; formula C14H20N6O5S, charge 0; SMILES Nc1ncnc2c1ncn2[C@@H]1O[C@H](CSCC[C@H]([NH3+])C(=O)[O-])[C@@H](O)[C@H]1O
- H(+) [hydron]: CHEBI:15378; formula H, charge 1; SMILES [H+]
Reaction SMILES (left to right): CC(C)=CCC/C(C)=C/CC/C(C)=C/CC/C(C)=C/CC/C(C)=C/CC/C(C)=C/CC1=C(O)C2=CC=CC=C2C(O)=C1.C[S+](CC[C@H]([NH3+])C(=O)[O-])C[C@H]1O[C@@H](N2C=NC3=C2N=CN=C3N)[C@H](O)[C@@H]1O>>CC(C)=CCC/C(C)=C/CC/C(C)=C/CC/C(C)=C/CC/C(C)=C/CC/C(C)=C/CC1=C(O)C2=CC=CC=C2C(O)=C1C.NC1=NC=NC2=C1N=CN2[C@@H]1O[C@H](CSCC[C@H]([NH3+])C(=O)[O-])[C@@H](O)[C@H]1O.[H+]
Status: approved, chemically balanced.
Gene Ontology function: GO:0043770 demethylmenaquinone methyltransferase activity
Cross-references: MetaCyc RXN-9220
Specific form of: a 2-demethylmenaquinol + S-adenosyl-L-methionine = a menaquinol + S-adenosyl-L-homocysteine + H(+) (RHEA:42640)
